Equation: N-terminal L-asparaginyl-[protein] + H2O + H(+) = N-terminal L-aspartyl-[protein] + NH4(+)
Left side:
- N-terminal L-asparaginyl-[protein]: GENERIC:12776; reactive part N-terminal L-asparagine residue (CHEBI:50348)
- H2O [water]: CHEBI:15377; formula H2O, charge 0; SMILES O
- H(+) [hydron]: CHEBI:15378; formula H, charge 1; SMILES [H+]
Right side:
- N-terminal L-aspartyl-[protein]: GENERIC:12669; reactive part L-aspartyl group (CHEBI:64720)
- NH4(+) [ammonium]: CHEBI:28938; formula H4N, charge 1; SMILES [NH4+]
Reaction SMILES (left to right): *C(=O)[C@@H](N)CC(N)=O.[H]O[H].[H+]>>*C(=O)[C@@H]([NH3+])CC(=O)[O-].[H][N+]([H])([H])[H]
Status: approved, chemically balanced.
Specific form of: L-asparaginyl-[protein] + H2O = L-aspartyl-[protein] + NH4(+) (RHEA:57416)

Enzymes curated in Swiss-Prot (4 proteins, 4 organisms):
- Homo sapiens (Human): NTAN1 (Q96AB6; experimental; PMID:21375249)
- Mus musculus (Mouse): Ntan1 (Q64311; experimental; PMID:8910481)
- Sus scrofa (Pig): NTAN1 (Q28955; experimental; PMID:8089117)
- Arabidopsis thaliana (Mouse-ear cress): NTAN1 (O64876; curator inference)

Literature: PMID:21375249, PMID:8910481, PMID:8089117

Enzyme classification: EC 3.5.1.121, protein N-terminal asparagine amidohydrolase
Gene Ontology function: GO:0008418 protein-N-terminal asparagine amidohydrolase activity
Cross-references: MetaCyc RXN-17849; KEGG R11559
Rhea entry RHEA:50676.
